RHEA:37183: 1-eicosanoyl-sn-glycero-3-phosphate + (9Z)-octadecenoyl-CoA = 1-eicosanoyl-2-(9Z)-octadecenoyl-sn-glycero-3-phosphate + CoA

Participants:
- 1-eicosanoyl-sn-glycero-3-phosphate [1-icosanoyl-sn-glycero-3-phosphate(2−)]: CHEBI:74583; formula C23H45O7P, charge -2; SMILES CCCCCCCCCCCCCCCCCCCC(=O)OC[C@@H](O)COP(=O)([O-])[O-]
- (9Z)-octadecenoyl-CoA [oleoyl-CoA(4−)]: CHEBI:57387; formula C39H64N7O17P3S, charge -4; SMILES CCCCCCCC/C=C\CCCCCCCC(=O)SCCNC(=O)CCNC(=O)[C@H](O)C(C)(C)COP(=O)([O-])OP(=O)([O-])OC[C@H]1O[C@@H](n2cnc3c(N)ncnc32)[C@H](O)[C@@H]1OP(=O)([O-])[O-]
- 1-eicosanoyl-2-(9Z)-octadecenoyl-sn-glycero-3-phosphate [1-icosanoyl-2-oleoyl-sn-glycero-3-phosphate(2−)]: CHEBI:74584; formula C41H77O8P, charge -2; SMILES CCCCCCCC/C=C\CCCCCCCC(=O)O[C@H](COC(=O)CCCCCCCCCCCCCCCCCCC)COP(=O)([O-])[O-]
- CoA [coenzyme A(4−)]: CHEBI:57287; formula C21H32N7O16P3S, charge -4; SMILES CC(C)(COP(=O)([O-])OP(=O)([O-])OC[C@H]1O[C@@H](n2cnc3c(N)ncnc32)[C@H](O)[C@@H]1OP(=O)([O-])[O-])[C@@H](O)C(=O)NCCC(=O)NCCS
Reaction SMILES (left to right): CCCCCCCCCCCCCCCCCCCC(=O)OC[C@@H](O)COP(=O)([O-])[O-].CCCCCCCC/C=C\CCCCCCCC(=O)SCCNC(=O)CCNC(=O)[C@H](O)C(C)(C)COP(=O)([O-])OP(=O)([O-])OC[C@H]1O[C@@H](N2C=NC3=C2N=CN=C3N)[C@H](O)[C@@H]1OP(=O)([O-])[O-]>>CCCCCCCC/C=C\CCCCCCCC(=O)O[C@H](COC(=O)CCCCCCCCCCCCCCCCCCC)COP(=O)([O-])[O-].CC(C)(COP(=O)([O-])OP(=O)([O-])OC[C@H]1O[C@@H](N2C=NC3=C2N=CN=C3N)[C@H](O)[C@@H]1OP(=O)([O-])[O-])[C@@H](O)C(=O)NCCC(=O)NCCS
Status: approved, chemically balanced.
Gene Ontology function: GO:0003841 1-acylglycerol-3-phosphate O-acyltransferase activity
Specific form of: a 1-acyl-sn-glycero-3-phosphate + an acyl-CoA = a 1,2-diacyl-sn-glycero-3-phosphate + CoA (RHEA:19709)

Enzymes curated in Swiss-Prot (6 proteins, 4 organisms):
- Homo sapiens (Human): AGPAT2, 1-acyl-sn-glycerol-3-phosphate acyltransferase beta (O15120; physiological direction left-to-right; experimental; PMID:21873652); AGPAT1, 1-acyl-sn-glycerol-3-phosphate acyltransferase alpha (Q99943; physiological direction left-to-right; experimental; PMID:21873652)
- Bos taurus (Bovine): AGPAT1, 1-acyl-sn-glycerol-3-phosphate acyltransferase alpha (Q95JH2; physiological direction left-to-right; by similarity)
- Mus musculus (Mouse): Agpat1, 1-acyl-sn-glycerol-3-phosphate acyltransferase alpha (O35083; physiological direction left-to-right; by similarity); Agpat2, 1-acyl-sn-glycerol-3-phosphate acyltransferase beta (Q8K3K7; physiological direction left-to-right; by similarity)
- Ovis aries (Sheep): AGPAT1, 1-acyl-sn-glycerol-3-phosphate acyltransferase alpha (Q95JH0; physiological direction left-to-right; by similarity)

Literature: PMID:21873652
